Curated chemical-gene interactions, Comparative Toxicogenomics Database
Organism: Rattus norvegicus

Effects on cell and tissue processes:
- the compound inhibits the reaction [4-Aminopyridine results in increased positive regulation of glutamate secretion, neurotransmission], in Hippocampus, Synaptosomes (PMID 28132918)

Compound: 1-(4-fluorobenzoyl)-3-(((6-methoxy-2-naphthyl)oxy)methyl)azetidine-3-carboxylic acid (MeSH C570688)
